ModelSEED biochemistry: EC 2.1.3

35 reactions.

Carbamoylphosphate + 20-O-Methyl-19-chloroproansamitocin <=> Phosphate + N-Demethyl-desepoxymaytansinol
  carbamoyl-phosphate:20-O-methyl-19-chloroproansamitocin carbamoyltransferase, rxn16694; EC 2.1.3.-; KEGG R09853; MetaCyc RXN-22936
Phosphate + 4''-O-Carbamoyl ansamitocinoside P-3 => Carbamoylphosphate + Ansamitocinoside P-3
  carbamoyl-phosphate:ansamitocinoside-P-3 carbamoyltransferase, rxn16699; EC 2.1.3.-; KEGG R09858
Carbamoylphosphate + Bekanamycin => Phosphate + Nebramycin factor 4
  kanamycin B carbamoyltransferase, rxn23436; EC 2.1.3.-; MetaCyc RXN-13167
Carbamoylphosphate + Tobramycin => Phosphate + Nebramycin factor 5'
  tobramycin 6''-carbamoyltransferase, rxn23437; EC 2.1.3.-; MetaCyc RXN-13168
ATP + Carbamoylphosphate + EG10487-MONOMER <=> Phosphate + PPi + AMP + MONOMER0-4166
  HypF carbamoyltransferase, rxn26397; EC 2.1.3.-; MetaCyc RXN0-6435; not balanced as written (CPDFORMERROR)
Carbamoylphosphate + (2S,3S,7R)-2-amino-3-amino-7-hydroxy-8-(2-iminoimidazolidin-4-yl)octanoate => Phosphate + (2S,3S,7R)-2,3-diamino-8-(1-carbamoyl-2-iminoimidazolidin-4-yl)-7-hydroxyoctanoate
  unnamed reaction, rxn40902; EC 2.1.3.-; MetaCyc RXN-16912
Pyruvate + Malonyl-CoA <=> Acetyl-CoA + Oxaloacetate
  Malonyl-CoA:pyruvate carboxytransferase, rxn00258; EC 2.1.3.1; dG'0 -1.2 +/- 0.4 kcal/mol (eQuilibrator); KEGG R00353; also called Malonyl-CoA:pyruvate carboxyltransferase
Pyruvate + D-methylmalonyl-CoA <=> Oxaloacetate + Propionyl-CoA
  (S)-2-Methyl-3-oxopropanoyl-CoA:pyruvate carboxyltransferase, rxn00678; EC 2.1.3.1; dG'0 0.4 +/- 0.0 kcal/mol (openTECR); KEGG R00930; MetaCyc 2.1.3.1-RXN; Rhea 20764, 20765, 20766, 20767; also called (S)-2-methyl-3-oxopropanoyl-CoA:pyruvate carboxytransferase carboxytransferase [incorrect]; (S)-methylmalonyl-CoA:pyruvate carboxytransferase; methylmalonyl coenzyme A carboxyltransferase; methylmalonyl-CoA carboxyltransferase
L-Aspartate + Carbamoylphosphate <=> Phosphate + H+ + N-Carbamoyl-L-aspartate
  carbamoyl-phosphate:L-aspartate carbamoyltransferase, rxn01018; EC 2.1.3.2; dG'0 -5.2 +/- 0.0 kcal/mol (openTECR); KEGG R01397; MetaCyc ASPCARBTRANS-RXN; BiGG ASPCT, ASPCTn, URA2_1; Rhea 20013, 20014, 20015, 20016; also called ATCase; L-aspartate transcarbamoylase; L-aspartate transcarbamylase; aspartate carbamoyltransferase
L-Aspartate + Carbamoylphosphate <=> Phosphate + H+ + N-Carbamoyl-L-aspartate
  ASPCARBTRANS-RXN.d, rxn27725; EC 2.1.3.2; dG'0 -5.2 +/- 0.0 kcal/mol (openTECR); KEGG R01397; MetaCyc ASPCARBTRANS-RXN; BiGG ASPCT, ASPCTn, URA2_1; Rhea 20013, 20014, 20015, 20016; also called ATCase; Carbamoyl-phosphate:L-aspartate carbamoyltransferase; L-aspartate transcarbamoylase; L-aspartate transcarbamylase; obsolete duplicate of rxn01018, rxn35448
Carbamoylphosphate + Aspartate <=> Phosphate + H+ + N-Carbamoyl-L-aspartate
  Aspartate Carbamoyltransferase, rxn34027; EC 2.1.3.2; dG'0 -5.2 +/- 0.0 kcal/mol (openTECR)
L-Aspartate + Carbamoylphosphate <=> Phosphate + H+ + N-Carbamoyl-L-aspartate
  aspartate carbamoyltransferase, mitochondria, rxn35448; EC 2.1.3.2; dG'0 -5.2 +/- 0.0 kcal/mol (openTECR); KEGG R01397; MetaCyc ASPCARBTRANS-RXN; BiGG ASPCT, ASPCTn, URA2_1; Rhea 20013, 20014, 20015, 20016; also called ATCase; Carbamoyl-phosphate:L-aspartate carbamoyltransferase; L-aspartate transcarbamoylase; L-aspartate transcarbamylase; obsolete duplicate of rxn01018, rxn27725
Phosphate + H+ => L-Aspartate + Carbamoylphosphate
  unnamed reaction, rxn46468; EC 2.1.3.2; MetaCyc ASPCARBTRANS-RXN; not balanced as written (MI:C:-5/H:-6/N:-2/O:-5|CI:2)
Ornithine + Carbamoylphosphate <=> Phosphate + H+ + Citrulline
  Carbamoyl-phosphate:L-ornithine carbamoyltransferase, rxn01019; EC 2.1.3.3; dG'0 -7.1 +/- 0.0 kcal/mol (openTECR); KEGG R01398; MetaCyc ORNCARBAMTRANSFER-RXN, RXN-13482; Rhea 19513, 19514, 19515, 19516; also called L-ornithine carbamoyltransferase; L-ornithine carbamyltransferase; L-ornithine transcarbamylase; OCBTi
Ornithine + Carbamoylphosphate <=> Phosphate + H+ + Citrulline
  ornithine carbamoyltransferase, rxn20493; EC 2.1.3.3; dG'0 -7.1 +/- 0.0 kcal/mol (openTECR); KEGG R01398; MetaCyc ORNCARBAMTRANSFER-RXN, RXN-13482; Rhea 19513, 19514, 19515, 19516; also called Carbamoyl-phosphate:L-ornithine carbamoyltransferase; L-ornithine carbamoyltransferase; L-ornithine carbamyltransferase; L-ornithine transcarbamylase; obsolete duplicate of rxn01019, rxn28051
Carbamoylphosphate + Canaline => Phosphate + O-ureidohomoserine
  RXN-9.c, rxn25283; EC 2.1.3.3; MetaCyc RXN-9
Carbamoylphosphate + Canaline => Phosphate + O-ureidohomoserine
  RXN-9.d, rxn25284; EC 2.1.3.3; MetaCyc RXN-9; obsolete duplicate of rxn25283
Ornithine + Carbamoylphosphate <=> Phosphate + H+ + Citrulline
  RXN-13482.d, rxn28051; EC 2.1.3.3; dG'0 -7.1 +/- 0.0 kcal/mol (openTECR); KEGG R01398; MetaCyc ORNCARBAMTRANSFER-RXN, RXN-13482; Rhea 19513, 19514, 19515, 19516; also called Carbamoyl-phosphate:L-ornithine carbamoyltransferase; L-ornithine carbamoyltransferase; L-ornithine carbamyltransferase; L-ornithine transcarbamylase; obsolete duplicate of rxn01019, rxn20493
Carbamoylphosphate + Ornithine <=> Phosphate + H+ + Citrulline
  ornithine carbamoyltransferase, rxn30043; EC 2.1.3.3; dG'0 -7.1 +/- 0.0 kcal/mol (openTECR); BiGG ARG3, OCBT, OCBTi
H2O + 2 ATP + H2CO3 + Glutamine + Ornithine <=> 2 ADP + 2 Phosphate + L-Glutamate + 3 H+ + Citrulline
  Carbamoyl Phosphate Synthase, rxn33987; EC 2.1.3.3, 6.3.5.5
Carbamoylphosphate + Ornithine <=> Phosphate + H+ + Citrulline
  ornithine carbamoyltransferase, chloroplast, rxn34571; EC 2.1.3.3; dG'0 -7.1 +/- 0.0 kcal/mol (openTECR); BiGG ARG3, OCBT, OCBTi; also called ornithine carbamoyltransferase; obsolete duplicate of rxn30043, rxn34572
Carbamoylphosphate + Ornithine <=> Phosphate + H+ + Citrulline
  ornithine carbamoyltransferase, mitochondrial, rxn34572; EC 2.1.3.3; dG'0 -7.1 +/- 0.0 kcal/mol (openTECR); BiGG ARG3, OCBT, OCBTi; also called ornithine carbamoyltransferase; obsolete duplicate of rxn30043, rxn34571
Carbamoylphosphate + Oxamate <=> Phosphate + Oxalurate
  Carbamoyl-phosphate:oxamate carbamoyltransferase, rxn02104; EC 2.1.3.5; KEGG R02937; MetaCyc OXAMATE-CARBAMOYLTRANSFERASE-RXN; BiGG OXAMTC; Rhea 22984, 22985, 22986, 22987; also called oxamate carbamoyltransferase; oxamate transcarbamoylase; oxamic transcarbamylase
Putrescine + Carbamoylphosphate <=> Phosphate + H+ + N-Carbamoylputrescine
  Carbamoyl-phosphate:putrescine carbamoyltransferase, rxn01020; EC 2.1.3.6; dG'0 -7.1 +/- 2.1 kcal/mol (dGPredictor); KEGG R01399; MetaCyc PUTRESCINE-CARBAMOYLTRANSFERASE-RXN; Rhea 21936, 21937, 21938, 21939; also called PTCase; putrescine carbamoyltransferase; putrescine synthase; putrescine transcarbamylase
Carbamoylphosphate + Deacetylcephalosporin C => Phosphate + O-Carbamoyl-deacetylcephalosporin C
  R05230, rxn03545; EC 2.1.3.7; KEGG R05230; MetaCyc RXN-8810
Carbamoylphosphate + 3-Hydroxymethyl ceph-3-em-4-carboxylate <=> Phosphate + 3-Carbamoyloxymethylcephem
  Carbamoyl-phosphate:3-hydroxymethylceph-3-em-4-carboxylate carbamoyltransferase, rxn06636; EC 2.1.3.7; KEGG R04281; also called Carbamoyl-phosphate:3-hydroxymethylceph-3-em-4-carboxylate; carbamoyltransferase
Carbamoylphosphate + HYDROXYMETHYLCEPH-3-EM-4-CARBOXYLATE <=> Phosphate + 3-CARBAMOYLOXYMETHYLCEPHEM
  carbamoyl-phosphate:3-hydroxymethylceph-3-em-4-carboxylate carbamoyltransferase, rxn17442; EC 2.1.3.7; MetaCyc 2.1.3.7-RXN; also called 3-hydroxymethylcephem carbamoyltransferase
L-Lysine + Carbamoylphosphate <=> Phosphate + H+ + L-Homocitrulline
  Carbamoyl-phosphate:L-lysine carbamoyltransferase, rxn01017; EC 2.1.3.8; dG'0 -7.1 +/- 2.1 kcal/mol (dGPredictor); KEGG R01396; MetaCyc LYSINE-CARBAMOYLTRANSFERASE-RXN; Rhea 17121, 17122, 17123, 17124; also called lysine carbamoyltransferase; lysine transcarbamylase
Carbamoylphosphate + N-Acetylornithine <=> Phosphate + H+ + N-Acetyl-L-citrulline
  carbamoyl-phosphate:N2-acetyl-L-ornithine carbamoyltransferase, rxn05012; EC 2.1.3.9; KEGG R07245; MetaCyc 2.1.3.9-RXN; Rhea 18609, 18610, 18611, 18612; also called AOTC; AOTCase; N-acetylornithine carbamoyltransferase; N-acetylornithine transcarbamylase
Malonyl-acyl-carrierprotein- + Biotinyl-[protein] <=> H+ + Acetyl-ACP + Carboxybiotinyl-[protein]
  malonyl-[acyl-carrier protein]:biotinyl-[protein] carboxytransferase, rxn14098; EC 2.1.3.10; KEGG R08936
Biotinylated-MadF-Proteins + Malonate-Decarboxylases-Malonyl-Form <=> Carboxylated-Biotinylated-MadF-Proteins + Malonate-Decarboxylases-Acetyl-Form
  malonyl-S-acyl-carrier protein:biotin-protein carboxyltransferase, rxn25830; EC 2.1.3.10; MetaCyc RXN-9775; also called MadC,D; MadC/MadD; malonyl-S-ACP:biotin-protein carboxyltransferase; malonyl-[acyl-carrier protein]:biotinyl-[protein] carboxyltransferase
Biotinylated-MadF-Proteins + Malonate-Decarboxylases-Malonyl-Form <=> Malonate-Decarboxylases-Acetyl-Form
  unnamed reaction, rxn47536; EC 2.1.3.10; MetaCyc RXN-9775; not balanced as written (MI:C:-17/H:-26/N:-4/O:-5/R:-2/S:-1)
Carbamoylphosphate + N2-Succinyl-L-ornithine <=> Phosphate + H+ + N-Succinyl-L-citrulline
  carbamoyl-phosphate:N2-succinyl-L-ornithine carbamoyltransferase, rxn14372; EC 2.1.3.11; KEGG R08937; MetaCyc RXN-9778; Rhea 25884, 25885, 25886, 25887; also called N-succinyl-L-ornithine transcarbamylase; N-succinylornithine carbamoyltransferase; SOTCase; carbamoyl phosphate:N2-succinyl-L-ornithine carbamoyltransferase
Carbamoylphosphate + Descarbamoylnovobiocin => Phosphate + Novobiocin
  R06772, rxn04588; EC 2.1.3.12; KEGG R06772; MetaCyc RXN-14546; Rhea 36659, 36660, 36661, 36662; also called carbamoyl phosphate:decarbamoylnovobiocin 3''-O-carbamoyltransferase
Acetyl-CoA + carboxybiotin-L-lysine-in-BCCP-dimers <=> Malonyl-CoA + biotin-L-lysine-in-BCCP-dimers
  unnamed reaction, rxn46671; EC 2.1.3.15; MetaCyc RXN0-5055